Glycolysis in Chromohalobacter israelensis (strain ATCC BAA-138 / DSM 3043 / CIP 106854 / NCIMB 13768 / 1H11) (Chromohalobacter salexigens)

Class: Carbohydrate degradation

Sub-pathway: D-glyceraldehyde 3-phosphate and glycerone phosphate from D-glucose
Step 2 of 4: Glucose-6-phosphate isomerase 1, gene pgi1 (Csal_0932), UniProt Q1QZ19, EC 5.3.1.9
  alpha-D-glucose 6-phosphate = beta-D-fructose 6-phosphate [RHEA:11816]
  Location: Cytoplasm
  Function: Catalyzes the reversible isomerization of glucose-6-phosphate to fructose-6-phosphate.
  Evidence for the pathway: by sequence model
Step 2 of 4: Glucose-6-phosphate isomerase 2, gene pgi2 (Csal_2546), UniProt Q1QUG5, EC 5.3.1.9
  alpha-D-glucose 6-phosphate = beta-D-fructose 6-phosphate [RHEA:11816]
  Location: Cytoplasm
  Evidence for the pathway: by sequence model

Sub-pathway: D-glyceraldehyde 3-phosphate from glycerone phosphate
Step 1 of 1: Triosephosphate isomerase, gene tpiA (Csal_3078), UniProt Q1QSY6, EC 5.3.1.1
  D-glyceraldehyde 3-phosphate = dihydroxyacetone phosphate [RHEA:18585]
  Location: Cytoplasm
  Evidence for the pathway: by sequence model

Sub-pathway: pyruvate from D-glyceraldehyde 3-phosphate
Step 3 of 5: 2,3-bisphosphoglycerate-independent phosphoglycerate mutase, gene gpmI (Csal_0046), UniProt Q1R1J7, EC 5.4.2.12
  (2R)-2-phosphoglycerate = (2R)-3-phosphoglycerate [RHEA:15901]
  Cofactors: Mn(2+)
  Function: Catalyzes the interconversion of 2-phosphoglycerate and 3-phosphoglycerate.
  Evidence for the pathway: by sequence model
Step 4 of 5: Enolase, gene eno (Csal_0619), UniProt Q1QZX7, EC 4.2.1.11
  (2R)-2-phosphoglycerate = phosphoenolpyruvate + H2O [RHEA:10164]
  Cofactors: Mg(2+)
  Location: Cytoplasm. Secreted. Cell surface
  Function: Catalyzes the reversible conversion of 2-phosphoglycerate (2-PG) into phosphoenolpyruvate (PEP). It is essential for the degradation of carbohydrates via glycolysis.
  Evidence for the pathway: by sequence model
